Dlgap1: innate immunity interactions
Curated in InnateDB. Organism: Mus musculus.

Tal1 interacts with Dlgap1 (physical association; Dlgap1 dna). chromatin immunoprecipitation assay, hematopoietic progenitor cell, hematopoietic cell line, PMID 19346495